Organism: Chlamydia trachomatis serovar L2b (strain UCH-1/proctitis)

Sub-pathway: LL-2,6-diaminopimelate from (S)-tetrahydrodipicolinate (aminotransferase route)
Step 1 of 1: LL-diaminopimelate aminotransferase, gene dapL (CTLon_0643), UniProt B0BC25, EC 2.6.1.83
  (2S,6S)-2,6-diaminopimelate + 2-oxoglutarate = (S)-2,3,4,5-tetrahydrodipicolinate + L-glutamate + H2O + H(+) [RHEA:23988]
  Cofactors: pyridoxal 5'-phosphate
  Function: Involved in the synthesis of meso-diaminopimelate (m-DAP or DL-DAP), required for both lysine and peptidoglycan biosynthesis. Catalyzes the direct conversion of tetrahydrodipicolinate to LL-diaminopimelate.
  Evidence for the pathway: by sequence model

Sub-pathway: DL-2,6-diaminopimelate from LL-2,6-diaminopimelate
Step 1 of 1: Diaminopimelate epimerase, gene dapF (CTLon_0685), UniProt B0BC67, EC 5.1.1.7
  (2S,6S)-2,6-diaminopimelate = meso-2,6-diaminopimelate [RHEA:15393]
  Location: Cytoplasm
  Function: Catalyzes the stereoinversion of LL-2,6-diaminopimelate (L,L-DAP) to meso-diaminopimelate (meso-DAP), a precursor of L-lysine and an essential component of the bacterial peptidoglycan.
  Evidence for the pathway: by sequence model

Pathway: L-lysine biosynthesis via DAP pathway (amino-acid biosynthesis) in Chlamydia trachomatis serovar L2b (strain UCH-1/proctitis).
